Lipopolysaccharides (part 11 of 46)
Homo sapiens, Comparative Toxicogenomics Database, MeSH D008070

- [S-(1,2-dichlorovinyl)cysteine co-treated with Lipopolysaccharides] results in decreased expression of DISP2 mRNA (PMID 35811015)
- [NAT10 protein affects the susceptibility to Lipopolysaccharides] which affects the expression of DKK1 mRNA (PMID 35877022)
- Plant Extracts affects the reaction [Lipopolysaccharides affects the expression of DKK2 mRNA] (PMID 28070326)
- [S-(1,2-dichlorovinyl)cysteine affects the susceptibility to Lipopolysaccharides] which results in increased expression of DKK2 mRNA (PMID 35811015)
- DKK3 protein promotes the reaction [Lipopolysaccharides results in decreased expression of OCLN protein] (PMID 38945840)
- DKK3 protein promotes the reaction [Lipopolysaccharides results in decreased expression of TJP1 protein] (PMID 38945840)
- [S-(1,2-dichlorovinyl)cysteine affects the susceptibility to Lipopolysaccharides] which results in increased expression of DLEU2L mRNA (PMID 35811015)
- [S-(1,2-dichlorovinyl)cysteine affects the susceptibility to Lipopolysaccharides] which results in increased expression of DLEU7 mRNA (PMID 35811015)
- [S-(1,2-dichlorovinyl)cysteine co-treated with Lipopolysaccharides] results in decreased expression of DLG3 mRNA (PMID 35811015)
- S-(1,2-dichlorovinyl)cysteine promotes the reaction [Lipopolysaccharides results in decreased expression of DLG3 mRNA] (PMID 35811015)
- [S-(1,2-dichlorovinyl)cysteine affects the susceptibility to Lipopolysaccharides] which results in increased expression of DLG5-AS1 mRNA (PMID 35811015)
- S-(1,2-dichlorovinyl)cysteine inhibits the reaction [Lipopolysaccharides results in decreased expression of DLGAP1 mRNA] (PMID 35811015)
- [S-(1,2-dichlorovinyl)cysteine co-treated with Lipopolysaccharides] results in decreased expression of DLGAP5 mRNA (PMID 35811015)
- [S-(1,2-dichlorovinyl)cysteine affects the susceptibility to Lipopolysaccharides] which results in increased expression of DLL1 mRNA (PMID 35811015)
- [S-(1,2-dichlorovinyl)cysteine co-treated with Lipopolysaccharides] results in increased expression of DLL4 mRNA (PMID 35811015)
- S-(1,2-dichlorovinyl)cysteine inhibits the reaction [Lipopolysaccharides results in increased expression of DLL4 mRNA] (PMID 35811015)
- [S-(1,2-dichlorovinyl)cysteine affects the susceptibility to Lipopolysaccharides] which results in increased expression of DLX3 mRNA (PMID 35811015)
- [S-(1,2-dichlorovinyl)cysteine co-treated with Lipopolysaccharides] results in decreased expression of DLX3 mRNA (PMID 35811015)
- [S-(1,2-dichlorovinyl)cysteine affects the susceptibility to Lipopolysaccharides] which results in increased expression of DLX4 mRNA (PMID 35811015)
- [S-(1,2-dichlorovinyl)cysteine co-treated with Lipopolysaccharides] results in decreased expression of DLX4 mRNA (PMID 35811015)
- [S-(1,2-dichlorovinyl)cysteine affects the susceptibility to Lipopolysaccharides] which results in increased expression of DMD mRNA (PMID 35811015)
- [S-(1,2-dichlorovinyl)cysteine co-treated with Lipopolysaccharides] results in increased expression of DMKN mRNA (PMID 35811015)
- [S-(1,2-dichlorovinyl)cysteine affects the susceptibility to Lipopolysaccharides] which results in increased expression of DMRT2 mRNA (PMID 35811015)
- [S-(1,2-dichlorovinyl)cysteine co-treated with Lipopolysaccharides] results in decreased expression of DMRT2 mRNA (PMID 35811015)
- [S-(1,2-dichlorovinyl)cysteine affects the susceptibility to Lipopolysaccharides] which results in increased expression of DMRTB1 mRNA (PMID 35811015)
- [S-(1,2-dichlorovinyl)cysteine co-treated with Lipopolysaccharides] results in increased expression of DMRTB1 mRNA (PMID 35811015)
- [S-(1,2-dichlorovinyl)cysteine affects the susceptibility to Lipopolysaccharides] which results in increased expression of DNAAF1 mRNA (PMID 35811015)
- [S-(1,2-dichlorovinyl)cysteine co-treated with Lipopolysaccharides] results in increased expression of DNAAF1 mRNA (PMID 35811015)
- [S-(1,2-dichlorovinyl)cysteine affects the susceptibility to Lipopolysaccharides] which results in increased expression of DNAAF3 mRNA (PMID 35811015)
- [S-(1,2-dichlorovinyl)cysteine affects the susceptibility to Lipopolysaccharides] which results in increased expression of DNAAF4 mRNA (PMID 35811015)
- [S-(1,2-dichlorovinyl)cysteine affects the susceptibility to Lipopolysaccharides] which results in increased expression of DNAH12 mRNA (PMID 35811015)
- [S-(1,2-dichlorovinyl)cysteine co-treated with Lipopolysaccharides] results in increased expression of DNAH12 mRNA (PMID 35811015)
- [S-(1,2-dichlorovinyl)cysteine affects the susceptibility to Lipopolysaccharides] which results in increased expression of DNAI3 mRNA (PMID 35811015)
- [S-(1,2-dichlorovinyl)cysteine co-treated with Lipopolysaccharides] results in increased expression of DNAI3 mRNA (PMID 35811015)
- [S-(1,2-dichlorovinyl)cysteine affects the susceptibility to Lipopolysaccharides] which results in increased expression of DNAI7 mRNA (PMID 35811015)
- [S-(1,2-dichlorovinyl)cysteine co-treated with Lipopolysaccharides] results in increased expression of DNAI7 mRNA (PMID 35811015)
- [NAT10 protein affects the susceptibility to Lipopolysaccharides] which affects the expression of DNAJA1 mRNA (PMID 35877022)
- [NAT10 protein affects the susceptibility to Lipopolysaccharides] which affects the expression of DNAJB1 mRNA (PMID 35877022)
- [S-(1,2-dichlorovinyl)cysteine co-treated with Lipopolysaccharides] results in increased expression of DNAJB5-DT mRNA (PMID 35811015)
- [Lipopolysaccharides co-treated with IFNG protein] affects the expression of DNAJB9 mRNA (PMID 22127699)
- [S-(1,2-dichlorovinyl)cysteine affects the susceptibility to Lipopolysaccharides] which results in increased expression of DNAJC19P5 mRNA (PMID 35811015)
- [S-(1,2-dichlorovinyl)cysteine co-treated with Lipopolysaccharides] results in increased expression of DNAJC6 mRNA (PMID 35811015)
- [S-(1,2-dichlorovinyl)cysteine affects the susceptibility to Lipopolysaccharides] which results in increased expression of DNASE1L3 mRNA (PMID 35811015)
- [S-(1,2-dichlorovinyl)cysteine co-treated with Lipopolysaccharides] results in increased expression of DNASE1L3 mRNA (PMID 35811015)
- [S-(1,2-dichlorovinyl)cysteine affects the susceptibility to Lipopolysaccharides] which results in increased expression of DND1P1 mRNA (PMID 35811015)
- [NAT10 protein affects the susceptibility to Lipopolysaccharides] which affects the expression of DNM1 mRNA (PMID 35877022)
- [S-(1,2-dichlorovinyl)cysteine affects the susceptibility to Lipopolysaccharides] which results in increased expression of DNM3OS mRNA (PMID 35811015)
- [S-(1,2-dichlorovinyl)cysteine affects the susceptibility to Lipopolysaccharides] which results in increased expression of DNMT3L mRNA (PMID 35811015)
- S-(1,2-dichlorovinyl)cysteine inhibits the reaction [Lipopolysaccharides results in increased expression of DOC2B mRNA] (PMID 35811015)
- [S-(1,2-dichlorovinyl)cysteine affects the susceptibility to Lipopolysaccharides] which results in increased expression of DOCK3 mRNA (PMID 35811015)
- [S-(1,2-dichlorovinyl)cysteine co-treated with Lipopolysaccharides] results in decreased expression of DOCK3 mRNA (PMID 35811015)
- S-(1,2-dichlorovinyl)cysteine inhibits the reaction [Lipopolysaccharides results in decreased expression of DOCK8-AS1 mRNA] (PMID 35811015)
- [S-(1,2-dichlorovinyl)cysteine affects the susceptibility to Lipopolysaccharides] which results in increased expression of DOK2 mRNA (PMID 35811015)
- [S-(1,2-dichlorovinyl)cysteine affects the susceptibility to Lipopolysaccharides] which results in increased expression of DOK3 mRNA (PMID 35811015)
- [S-(1,2-dichlorovinyl)cysteine co-treated with Lipopolysaccharides] results in decreased expression of DOK3 mRNA (PMID 35811015)
- [S-(1,2-dichlorovinyl)cysteine co-treated with Lipopolysaccharides] results in decreased expression of DOK7 mRNA (PMID 35811015)
- [S-(1,2-dichlorovinyl)cysteine affects the susceptibility to Lipopolysaccharides] which results in increased expression of DPF3 mRNA (PMID 35811015)
- [S-(1,2-dichlorovinyl)cysteine co-treated with Lipopolysaccharides] results in decreased expression of DPF3 mRNA (PMID 35811015)
- [S-(1,2-dichlorovinyl)cysteine co-treated with Lipopolysaccharides] results in increased expression of DPYS mRNA (PMID 35811015)
- [S-(1,2-dichlorovinyl)cysteine affects the susceptibility to Lipopolysaccharides] which results in increased expression of DQX1 mRNA (PMID 35811015)
- [S-(1,2-dichlorovinyl)cysteine affects the susceptibility to Lipopolysaccharides] which results in increased expression of DRAM1 mRNA (PMID 35811015)
- [S-(1,2-dichlorovinyl)cysteine co-treated with Lipopolysaccharides] results in increased expression of DRAM1 mRNA (PMID 35811015)
- [S-(1,2-dichlorovinyl)cysteine co-treated with Lipopolysaccharides] results in decreased expression of DRAXIN mRNA (PMID 35811015)
- [S-(1,2-dichlorovinyl)cysteine affects the susceptibility to Lipopolysaccharides] which results in increased expression of DRC1 mRNA (PMID 35811015)
- [S-(1,2-dichlorovinyl)cysteine co-treated with Lipopolysaccharides] results in increased expression of DRC1 mRNA (PMID 35811015)
- [S-(1,2-dichlorovinyl)cysteine affects the susceptibility to Lipopolysaccharides] which results in increased expression of DRC10 mRNA (PMID 35811015)
- [S-(1,2-dichlorovinyl)cysteine co-treated with Lipopolysaccharides] results in decreased expression of DRC10 mRNA (PMID 35811015)
- [S-(1,2-dichlorovinyl)cysteine affects the susceptibility to Lipopolysaccharides] which results in increased expression of DRC7 mRNA (PMID 35811015)
- [S-(1,2-dichlorovinyl)cysteine affects the susceptibility to Lipopolysaccharides] which results in increased expression of DRD5 mRNA (PMID 35811015)
- [S-(1,2-dichlorovinyl)cysteine co-treated with Lipopolysaccharides] results in increased expression of DRD5 mRNA (PMID 35811015)
- [S-(1,2-dichlorovinyl)cysteine co-treated with Lipopolysaccharides] results in decreased expression of DSC2 mRNA (PMID 35811015)
- [S-(1,2-dichlorovinyl)cysteine affects the susceptibility to Lipopolysaccharides] which results in increased expression of DSC3 mRNA (PMID 35811015)
- [S-(1,2-dichlorovinyl)cysteine co-treated with Lipopolysaccharides] results in decreased expression of DSCC1 mRNA (PMID 35811015)
- [S-(1,2-dichlorovinyl)cysteine affects the susceptibility to Lipopolysaccharides] which results in increased expression of DSG2 mRNA (PMID 35811015)
- S-(1,2-dichlorovinyl)cysteine inhibits the reaction [Lipopolysaccharides results in increased expression of DSP mRNA] (PMID 35811015)
- Plant Extracts affects the reaction [Lipopolysaccharides affects the expression of DTL mRNA] (PMID 28070326)
- [S-(1,2-dichlorovinyl)cysteine affects the susceptibility to Lipopolysaccharides] which results in increased expression of DTX1 mRNA (PMID 35811015)
- [S-(1,2-dichlorovinyl)cysteine co-treated with Lipopolysaccharides] results in decreased expression of DTX1 mRNA (PMID 35811015)
- [S-(1,2-dichlorovinyl)cysteine affects the susceptibility to Lipopolysaccharides] which results in increased expression of DTX3L mRNA (PMID 35811015)
- [S-(1,2-dichlorovinyl)cysteine affects the susceptibility to Lipopolysaccharides] which results in increased expression of DTX4 mRNA (PMID 35811015)
- [S-(1,2-dichlorovinyl)cysteine affects the susceptibility to Lipopolysaccharides] which results in increased expression of DUOX1 mRNA (PMID 35811015)
- S-(1,2-dichlorovinyl)cysteine inhibits the reaction [Lipopolysaccharides results in increased expression of DUOX2 mRNA] (PMID 35811015)
- DUSP1 mutant form inhibits the reaction [trichostatin A inhibits the reaction [Lipopolysaccharides results in increased expression of PTGS2 protein]] (PMID 21911040)
- DUSP1 mutant form inhibits the reaction [trichostatin A inhibits the reaction [[Lipopolysaccharides results in increased expression of PTGS2 protein] which results in increased chemical synthesis of Dinoprostone]] (PMID 21911040)
- DUSP1 mutant form inhibits the reaction [trichostatin A inhibits the reaction [Lipopolysaccharides results in increased phosphorylation of JUN protein]] (PMID 21911040)
- DUSP1 mutant form inhibits the reaction [trichostatin A inhibits the reaction [Lipopolysaccharides results in increased phosphorylation of MAPK14 protein]] (PMID 21911040)
- DUSP1 mutant form inhibits the reaction [trichostatin A inhibits the reaction [Lipopolysaccharides results in increased phosphorylation of MAPK8 protein]] (PMID 21911040)
- DUSP1 mutant form inhibits the reaction [trichostatin A inhibits the reaction [Lipopolysaccharides results in increased phosphorylation of MAPK9 protein]] (PMID 21911040)
- [S-(1,2-dichlorovinyl)cysteine affects the susceptibility to Lipopolysaccharides] which results in increased expression of DUSP1 mRNA (PMID 35811015)
- [S-(1,2-dichlorovinyl)cysteine affects the susceptibility to Lipopolysaccharides] which results in increased expression of DUSP13B mRNA (PMID 35811015)
- [S-(1,2-dichlorovinyl)cysteine co-treated with Lipopolysaccharides] results in increased expression of DUSP13B mRNA (PMID 35811015)
- [S-(1,2-dichlorovinyl)cysteine co-treated with Lipopolysaccharides] results in increased expression of DUSP15 mRNA (PMID 35811015)
- [S-(1,2-dichlorovinyl)cysteine affects the susceptibility to Lipopolysaccharides] which results in increased expression of DUSP16 mRNA (PMID 35811015)
- [S-(1,2-dichlorovinyl)cysteine co-treated with Lipopolysaccharides] results in increased expression of DUSP16 mRNA (PMID 35811015)
- [S-(1,2-dichlorovinyl)cysteine affects the susceptibility to Lipopolysaccharides] which results in increased expression of DUSP19 mRNA (PMID 35811015)
- S-(1,2-dichlorovinyl)cysteine inhibits the reaction [Lipopolysaccharides results in increased expression of DUSP2 mRNA] (PMID 35811015)
- [S-(1,2-dichlorovinyl)cysteine affects the susceptibility to Lipopolysaccharides] which results in increased expression of DUSP29 mRNA (PMID 35811015)
- [NAT10 protein affects the susceptibility to Lipopolysaccharides] which affects the expression of DUSP3 mRNA (PMID 35877022)
- [S-(1,2-dichlorovinyl)cysteine affects the susceptibility to Lipopolysaccharides] which results in increased expression of DUSP5 mRNA (PMID 35811015)
- [S-(1,2-dichlorovinyl)cysteine affects the susceptibility to Lipopolysaccharides] which results in increased expression of DUSP7 mRNA (PMID 35811015)
- [S-(1,2-dichlorovinyl)cysteine co-treated with Lipopolysaccharides] results in decreased expression of DUSP7 mRNA (PMID 35811015)
- [S-(1,2-dichlorovinyl)cysteine affects the susceptibility to Lipopolysaccharides] which results in increased expression of DUSP8 mRNA (PMID 35811015)
- [S-(1,2-dichlorovinyl)cysteine co-treated with Lipopolysaccharides] results in increased expression of DUSP8 mRNA (PMID 35811015)
- [NAT10 protein affects the susceptibility to Lipopolysaccharides] which affects the expression of DYNC1H1 mRNA (PMID 35877022)
- [S-(1,2-dichlorovinyl)cysteine affects the susceptibility to Lipopolysaccharides] which results in increased expression of DYNC1I1 mRNA (PMID 35811015)
- [S-(1,2-dichlorovinyl)cysteine co-treated with Lipopolysaccharides] results in increased expression of DYNC1I1 mRNA (PMID 35811015)
- [Lipopolysaccharides co-treated with Resveratrol] results in decreased expression of DYNLT3 mRNA (PMID 26667767)
- [S-(1,2-dichlorovinyl)cysteine co-treated with Lipopolysaccharides] results in increased expression of DYNLT4 mRNA (PMID 35811015)
- S-(1,2-dichlorovinyl)cysteine inhibits the reaction [Lipopolysaccharides results in increased expression of DYRK3 mRNA] (PMID 35811015)
- [S-(1,2-dichlorovinyl)cysteine affects the susceptibility to Lipopolysaccharides] which results in increased expression of DZIP1L mRNA (PMID 35811015)
- [S-(1,2-dichlorovinyl)cysteine co-treated with Lipopolysaccharides] results in decreased expression of DZIP1L mRNA (PMID 35811015)
- [S-(1,2-dichlorovinyl)cysteine affects the susceptibility to Lipopolysaccharides] which results in increased expression of DZIP3 mRNA (PMID 35811015)
- [S-(1,2-dichlorovinyl)cysteine co-treated with Lipopolysaccharides] results in increased expression of DZIP3 mRNA (PMID 35811015)
- [S-(1,2-dichlorovinyl)cysteine affects the susceptibility to Lipopolysaccharides] which results in increased expression of E2F2 mRNA (PMID 35811015)
- [S-(1,2-dichlorovinyl)cysteine co-treated with Lipopolysaccharides] results in decreased expression of E2F2 mRNA (PMID 35811015)
- [S-(1,2-dichlorovinyl)cysteine affects the susceptibility to Lipopolysaccharides] which results in increased expression of E2F3P1 mRNA (PMID 35811015)
- [S-(1,2-dichlorovinyl)cysteine co-treated with Lipopolysaccharides] results in decreased expression of E2F3P1 mRNA (PMID 35811015)
- [S-(1,2-dichlorovinyl)cysteine co-treated with Lipopolysaccharides] results in decreased expression of E2F8 mRNA (PMID 35811015)
- [S-(1,2-dichlorovinyl)cysteine affects the susceptibility to Lipopolysaccharides] which results in increased expression of EBF1 mRNA (PMID 35811015)
- [S-(1,2-dichlorovinyl)cysteine co-treated with Lipopolysaccharides] results in increased expression of EBF1 mRNA (PMID 35811015)
- [S-(1,2-dichlorovinyl)cysteine affects the susceptibility to Lipopolysaccharides] which results in increased expression of EBI3 mRNA (PMID 35811015)
- [S-(1,2-dichlorovinyl)cysteine co-treated with Lipopolysaccharides] results in increased expression of EBI3 mRNA (PMID 35811015)
- S-(1,2-dichlorovinyl)cysteine inhibits the reaction [Lipopolysaccharides results in increased expression of ECE1 mRNA] (PMID 35811015)
- [S-(1,2-dichlorovinyl)cysteine co-treated with Lipopolysaccharides] results in increased expression of ECE1-AS1 mRNA (PMID 35811015)
- S-(1,2-dichlorovinyl)cysteine inhibits the reaction [Lipopolysaccharides results in increased expression of EDARADD mRNA] (PMID 35811015)
- [S-(1,2-dichlorovinyl)cysteine affects the susceptibility to Lipopolysaccharides] which results in increased expression of EDIL3 mRNA (PMID 35811015)
- [S-(1,2-dichlorovinyl)cysteine affects the susceptibility to Lipopolysaccharides] which results in increased expression of EDN1 mRNA (PMID 35811015)
- [S-(1,2-dichlorovinyl)cysteine co-treated with Lipopolysaccharides] results in increased expression of EDN1 mRNA (PMID 35811015)
- [S-(1,2-dichlorovinyl)cysteine affects the susceptibility to Lipopolysaccharides] which results in increased expression of EDNRA mRNA (PMID 35811015)
- [S-(1,2-dichlorovinyl)cysteine co-treated with Lipopolysaccharides] results in decreased expression of EDNRA mRNA (PMID 35811015)
- [NAT10 protein affects the susceptibility to Lipopolysaccharides] which affects the expression of EEF1A1P5 mRNA (PMID 35877022)
- [NAT10 protein affects the susceptibility to Lipopolysaccharides] which affects the expression of EEF1B2P6 mRNA (PMID 35877022)
- S-(1,2-dichlorovinyl)cysteine inhibits the reaction [Lipopolysaccharides results in decreased expression of EEF1DP4 mRNA] (PMID 35811015)
- S-(1,2-dichlorovinyl)cysteine inhibits the reaction [Lipopolysaccharides results in decreased expression of EEPD1 mRNA] (PMID 35811015)
- [S-(1,2-dichlorovinyl)cysteine affects the susceptibility to Lipopolysaccharides] which results in increased expression of EFCAB12 mRNA (PMID 35811015)
- [S-(1,2-dichlorovinyl)cysteine co-treated with Lipopolysaccharides] results in increased expression of EFCAB3 mRNA (PMID 35811015)
- [S-(1,2-dichlorovinyl)cysteine affects the susceptibility to Lipopolysaccharides] which results in increased expression of EFCAB6 mRNA (PMID 35811015)
- S-(1,2-dichlorovinyl)cysteine inhibits the reaction [Lipopolysaccharides results in decreased expression of EFCAB7 mRNA] (PMID 35811015)
- [S-(1,2-dichlorovinyl)cysteine affects the susceptibility to Lipopolysaccharides] which results in increased expression of EFHB mRNA (PMID 35811015)
- S-(1,2-dichlorovinyl)cysteine inhibits the reaction [Lipopolysaccharides results in increased expression of EFNA1 mRNA] (PMID 35811015)
- [S-(1,2-dichlorovinyl)cysteine affects the susceptibility to Lipopolysaccharides] which results in increased expression of EFNA2 mRNA (PMID 35811015)
- [S-(1,2-dichlorovinyl)cysteine co-treated with Lipopolysaccharides] results in decreased expression of EFNA2 mRNA (PMID 35811015)
- [S-(1,2-dichlorovinyl)cysteine affects the susceptibility to Lipopolysaccharides] which results in increased expression of EFNA5 mRNA (PMID 35811015)
- [S-(1,2-dichlorovinyl)cysteine affects the susceptibility to Lipopolysaccharides] which results in increased expression of EFR3B mRNA (PMID 35811015)
- 2'-hydroxyflavanone inhibits the reaction [Lipopolysaccharides results in increased secretion of EGF protein] (PMID 32800949)
- [nickel chloride co-treated with Lipopolysaccharides] results in increased secretion of EGF protein (PMID 18437699)
- [S-(1,2-dichlorovinyl)cysteine affects the susceptibility to Lipopolysaccharides] which results in increased expression of EGF mRNA (PMID 35811015)
- [S-(1,2-dichlorovinyl)cysteine co-treated with Lipopolysaccharides] results in increased expression of EGF mRNA (PMID 35811015)
- [S-(1,2-dichlorovinyl)cysteine co-treated with Lipopolysaccharides] results in increased expression of EGFL6 mRNA (PMID 35811015)
- [S-(1,2-dichlorovinyl)cysteine affects the susceptibility to Lipopolysaccharides] which results in increased expression of EGFR mRNA (PMID 35811015)
- [S-(1,2-dichlorovinyl)cysteine co-treated with Lipopolysaccharides] results in decreased expression of EGFR mRNA (PMID 35811015)
- EGLN1 protein inhibits the reaction [Lipopolysaccharides results in increased expression of IL1B mRNA] (PMID 40024754)
- EGLN2 protein inhibits the reaction [Lipopolysaccharides results in increased expression of IL1B mRNA] (PMID 40024754)
- EGLN3 protein inhibits the reaction [Lipopolysaccharides results in increased expression of IL1B mRNA] (PMID 40024754)
- [S-(1,2-dichlorovinyl)cysteine affects the susceptibility to Lipopolysaccharides] which results in increased expression of EGOT mRNA (PMID 35811015)
- [S-(1,2-dichlorovinyl)cysteine co-treated with Lipopolysaccharides] results in increased expression of EGOT mRNA (PMID 35811015)
- [S-(1,2-dichlorovinyl)cysteine affects the susceptibility to Lipopolysaccharides] which results in increased expression of EGR3 mRNA (PMID 35811015)
- [NAT10 protein affects the susceptibility to Lipopolysaccharides] which affects the expression of EHD1 mRNA (PMID 35877022)
- [S-(1,2-dichlorovinyl)cysteine affects the susceptibility to Lipopolysaccharides] which results in increased expression of EHD1 mRNA (PMID 35811015)
- [S-(1,2-dichlorovinyl)cysteine co-treated with Lipopolysaccharides] results in increased expression of EHD1 mRNA (PMID 35811015)
- [NAT10 protein affects the susceptibility to Lipopolysaccharides] which affects the expression of EHD2 mRNA (PMID 35877022)
- [S-(1,2-dichlorovinyl)cysteine co-treated with Lipopolysaccharides] results in decreased expression of EHD4 mRNA (PMID 35811015)
- S-(1,2-dichlorovinyl)cysteine inhibits the reaction [Lipopolysaccharides results in increased expression of EHF mRNA] (PMID 35811015)
- [S-(1,2-dichlorovinyl)cysteine affects the susceptibility to Lipopolysaccharides] which results in increased expression of EHHADH mRNA (PMID 35811015)
- [S-(1,2-dichlorovinyl)cysteine affects the susceptibility to Lipopolysaccharides] which results in increased expression of EHMT2 mRNA (PMID 35811015)
- [S-(1,2-dichlorovinyl)cysteine affects the susceptibility to Lipopolysaccharides] which results in increased expression of EHMT2-AS1 mRNA (PMID 35811015)
- [S-(1,2-dichlorovinyl)cysteine affects the susceptibility to Lipopolysaccharides] which results in increased expression of EID3 mRNA (PMID 35811015)
- [S-(1,2-dichlorovinyl)cysteine co-treated with Lipopolysaccharides] results in increased expression of EID3 mRNA (PMID 35811015)
- [NAT10 protein affects the susceptibility to Lipopolysaccharides] which affects the expression of EIF1AXP1 mRNA (PMID 35877022)
- EIF2AK2 protein affects the reaction [Lipopolysaccharides promotes the reaction [TNFSF11 protein results in increased expression of FOS protein]] (PMID 27718290)
- EIF2AK2 protein affects the reaction [Lipopolysaccharides promotes the reaction [TNFSF11 protein results in increased expression of NFATC1 protein]] (PMID 27718290)
- EIF2AK2 protein affects the reaction [Lipopolysaccharides results in increased expression of IL1B mRNA] (PMID 30794626)
- EIF2AK2 protein affects the reaction [Lipopolysaccharides results in increased secretion of IL1B protein] (PMID 30794626)
- EIF2AK2 protein affects the reaction [[TNFSF11 protein results in increased susceptibility to Lipopolysaccharides] which results in increased expression of MATK protein] (PMID 27718290)
- GW 506033X inhibits the reaction [Lipopolysaccharides results in increased expression of EIF2AK2 mRNA] (PMID 30794626)
- Plant Extracts affects the reaction [Lipopolysaccharides affects the expression of EIF2AK2 mRNA] (PMID 28070326)
- [S-(1,2-dichlorovinyl)cysteine affects the susceptibility to Lipopolysaccharides] which results in increased expression of EIF2AK2 mRNA (PMID 35811015)
- [TNFSF11 protein results in increased susceptibility to Lipopolysaccharides] which results in increased expression of and results in increased phosphorylation of EIF2AK2 protein (PMID 27718290)
- 4-phenylbutyric acid inhibits the reaction [Lipopolysaccharides results in increased phosphorylation of EIF2AK3 protein] (PMID 28245985)
- [NAT10 protein affects the susceptibility to Lipopolysaccharides] which affects the expression of EIF3I mRNA (PMID 35877022)
- [NAT10 protein affects the susceptibility to Lipopolysaccharides] which affects the expression of EIF3J mRNA (PMID 35877022)
- [NAT10 protein affects the susceptibility to Lipopolysaccharides] which affects the expression of EIF4A1P10 mRNA (PMID 35877022)
- [NAT10 protein affects the susceptibility to Lipopolysaccharides] which affects the expression of EIF4A2 mRNA (PMID 35877022)
- [NAT10 protein affects the susceptibility to Lipopolysaccharides] which affects the expression of EIF4BP7 mRNA (PMID 35877022)
- [NAT10 protein affects the susceptibility to Lipopolysaccharides] which affects the expression of EIF4EP2 mRNA (PMID 35877022)
- [NAT10 protein affects the susceptibility to Lipopolysaccharides] which affects the expression of EIF4G1 mRNA (PMID 35877022)
- [NAT10 protein affects the susceptibility to Lipopolysaccharides] which affects the expression of EIF4HP1 mRNA (PMID 35877022)
- [NAT10 protein affects the susceptibility to Lipopolysaccharides] which affects the expression of EIF5AP4 mRNA (PMID 35877022)
- [S-(1,2-dichlorovinyl)cysteine affects the susceptibility to Lipopolysaccharides] which results in increased expression of EIF5AP4 mRNA (PMID 35811015)
- Thalidomide inhibits the reaction [Lipopolysaccharides results in increased secretion of ELANE protein] (PMID 11302825)
- [S-(1,2-dichlorovinyl)cysteine affects the susceptibility to Lipopolysaccharides] which results in increased expression of ELAPOR1 mRNA (PMID 35811015)
- [S-(1,2-dichlorovinyl)cysteine co-treated with Lipopolysaccharides] results in increased expression of ELAPOR1 mRNA (PMID 35811015)
- ELAVL1 protein promotes the reaction [Lipopolysaccharides results in increased expression of PLA2G4A mRNA] (PMID 21391979)
- ELAVL1 protein promotes the reaction [Lipopolysaccharides results in increased expression of PTGS2 mRNA] (PMID 21391979)
- [S-(1,2-dichlorovinyl)cysteine affects the susceptibility to Lipopolysaccharides] which results in increased expression of ELF3 mRNA (PMID 35811015)
- [S-(1,2-dichlorovinyl)cysteine affects the susceptibility to Lipopolysaccharides] which results in increased expression of ELF3-AS1 mRNA (PMID 35811015)
- [S-(1,2-dichlorovinyl)cysteine co-treated with Lipopolysaccharides] results in increased expression of ELF3-AS1 mRNA (PMID 35811015)
- [S-(1,2-dichlorovinyl)cysteine co-treated with Lipopolysaccharides] results in decreased expression of ELFN1 mRNA (PMID 35811015)
- [S-(1,2-dichlorovinyl)cysteine co-treated with Lipopolysaccharides] results in decreased expression of ELK3 mRNA (PMID 35811015)
- [S-(1,2-dichlorovinyl)cysteine co-treated with Lipopolysaccharides] results in decreased expression of ELL2P1 mRNA (PMID 35811015)
- [S-(1,2-dichlorovinyl)cysteine affects the susceptibility to Lipopolysaccharides] which results in increased expression of ELMOD1 mRNA (PMID 35811015)
- [S-(1,2-dichlorovinyl)cysteine affects the susceptibility to Lipopolysaccharides] which results in increased expression of ELN-AS1 mRNA (PMID 35811015)
- [S-(1,2-dichlorovinyl)cysteine co-treated with Lipopolysaccharides] results in increased expression of ELN-AS1 mRNA (PMID 35811015)
- [S-(1,2-dichlorovinyl)cysteine affects the susceptibility to Lipopolysaccharides] which results in increased expression of ELOVL7 mRNA (PMID 35811015)
- [S-(1,2-dichlorovinyl)cysteine co-treated with Lipopolysaccharides] results in increased expression of ELOVL7 mRNA (PMID 35811015)
- S-(1,2-dichlorovinyl)cysteine inhibits the reaction [Lipopolysaccharides results in decreased expression of EMILIN1 mRNA] (PMID 35811015)
- [S-(1,2-dichlorovinyl)cysteine co-treated with Lipopolysaccharides] results in decreased expression of EMP1 mRNA (PMID 35811015)
- S-(1,2-dichlorovinyl)cysteine inhibits the reaction [Lipopolysaccharides results in increased expression of EMP2 mRNA] (PMID 35811015)
- [S-(1,2-dichlorovinyl)cysteine affects the susceptibility to Lipopolysaccharides] which results in increased expression of EMSLR mRNA (PMID 35811015)
- [S-(1,2-dichlorovinyl)cysteine affects the susceptibility to Lipopolysaccharides] which results in increased expression of EMX1 mRNA (PMID 35811015)
- [S-(1,2-dichlorovinyl)cysteine co-treated with Lipopolysaccharides] results in decreased expression of ENAH mRNA (PMID 35811015)
